Relations of Homo sapiens DCXR-DT in Comparative Toxicogenomics Database, through Pathway Commons

DCXR-DT is affected by 4,4'-sulfonyldiphenol [PMID 30616060]; benzo[a]pyrene [PMID 32234424].